Regulated entity: TALDO1
Type: protein
Organism: Homo sapiens
Identifier: P37837
Protein name: Transaldolase

Curated causal relations that act on it:
1. NFE2L2 (Nuclear factor erythroid 2-related factor 2) increases the expression of TALDO1 by transcriptional regulation (indirect).
  Evidence (PMID 22789539; Homo sapiens): We identified six genes involved in the PPP and NADPH production pathways as direct targets of Nrf2. To identify the target genes of NRF2 responsible for cell proliferation, we performed microarray analysis in A549 cells treated with NRF2 siRNA or control siRNA. We used three independent NRF2 siRNAs and selected genes whose expression levels were reduced to less than 66.7% of that of the control sample by all three siRNAs to minimize off-target effects (Table S1). In addition to the typical target genes of NRF2 encoding detoxifying enzymes and antioxidant proteins (cytoprotective genes), genes whose products are involved in the PPP (glucose-6-phosphate dehydrogenase [G6PD], phosphogluconate dehydrogenase [PGD], transketolase [TKT], and transaldolase 1 [TALDO1]) and de novo nucleotide synthesis (phosphoribosyl pyrophosphate amidotransferase [PPAT] and methylenetetrahydrofolate dehydrogenase 2 [MTHFD2]) were decreased by the NRF2 knockdown (Figure 1B). Genes encoding enzymes for NADPH synthesis (malic enzyme 1 [ME1] and isocitrate dehydrogenase 1 [IDH1]) were also decreased (Figure 1B). We also confirmed the reduction of the enzyme proteins encoded by these genes in the NRF2-knockdown cells (Figure 1C).